anthocyanidin synthase
KEGG ortholog K05277
Symbol: ANS
EC: 1.14.20.4

## Reactions catalysed
* cis-3,4-Leucopelargonidin + 2-Oxoglutarate + Oxygen <=> Pelargonidin + Succinate + CO2 + 2 H2O (R04276)
* Cyanidin + Succinate + CO2 + 2 H2O <=> Leucocyanidin + 2-Oxoglutarate + Oxygen + H+ (R05036)
* Delphinidin + Succinate + CO2 + 2 H2O <=> Leucodelphinidin + 2-Oxoglutarate + Oxygen + H+ (R05037)
* Leucocyanidin + 2-Oxoglutarate + Oxygen <=> Taxifolin + Succinate + CO2 + H2O (R05723)
* cis-3,4-Leucopelargonidin + 2-Oxoglutarate + Oxygen <=> Dihydrokaempferol + Succinate + CO2 + H2O (R06540)

## Pathways
* Flavonoid biosynthesis (map00941)
* Metabolic pathways (map01100)
* Biosynthesis of secondary metabolites (map01110)

## Modules
* Flavonoid biosynthesis, naringenin => pelargonidin (M00138)

## Functional classification
* Enzymes > 1. Oxidoreductases > 1.14  Acting on paired donors, with incorporation or reduction of molecular oxygen > 1.14.20  With 2-oxoglutarate as one donor, and the other dehydrogenated > 1.14.20.4  anthocyanidin synthase

## Genes in model organisms
* Arabidopsis thaliana (thale cress): AT4G22870, LDOX
* Oryza sativa japonica (Japanese rice): 4325716, ANS2

## Cross-references
* GO: 0050589

## References
* Saito K et al. Direct evidence for anthocyanidin synthase as a 2-oxoglutarate-dependent oxygenase: molecular cloning and functional expression of cDNA from a red forma of Perilla frutescens. Plant J 17:181-9 (1999) doi:10.1046/j.1365-313X.1999.00365.x
